Curated chemical-gene interactions, Comparative Toxicogenomics Database
Organism: Homo sapiens

The compound results in increased activity of protein:
- HIF1A (PMID 19502547)

The compound affects the activity of protein:
- TP53 (PMID 35435491)

The compound metabolite affects the activity of protein:
- TP53 (PMID 35435491)

Interactions in context:
- CYP1A2 protein results in increased hydroxylation of the compound (PMID 16035375)
- EGFR gene SNP affects the susceptibility to the compound (PMID 25622337)

Effects on cell and tissue processes:
- the compound promotes the reaction [Temozolomide results in increased cell death], in Skin, Cell Line, Tumor (PMID 19435820)
- [the compound co-treated with Hydrochlorothiazide] results in decreased regulation of blood pressure, in Cardiovascular System (PMID 2820329)
- [Propranolol co-treated with the compound] results in decreased renal sodium excretion, in Urine (PMID 6476994)

Compound: Triamterene (MeSH D014223)
